An enzyme

## Reaction
* 4-carboxy-2-hydroxymuconate semialdehyde hemiacetal + NADP+ = 2-oxo-2H-pyran-4,6-dicarboxylate + NADPH + H+

## Reactions in KEGG
* 2-Hydroxy-2-hydropyrone-4,6-dicarboxylate + NAD+ <=> 2-Pyrone-4,6-dicarboxylate + NADH + H+ (R04278)
* 2-Hydroxy-5-carboxymethylmuconate semialdehyde + NAD+ + H2O <=> 5-Carboxymethyl-2-hydroxymuconate + NADH + H+ (R04418)
* 2-Hydroxy-5-carboxymethylmuconate semialdehyde + NADP+ + H2O <=> 5-Carboxymethyl-2-hydroxymuconate + NADPH + H+ (R04419)
* 2-Hydroxy-2-hydropyrone-4,6-dicarboxylate + NADP+ <=> 2-Pyrone-4,6-dicarboxylate + NADPH + H+ (R04279)

## Substrates
* 4-carboxy-2-hydroxymuconate semialdehyde hemiacetal; NADP+

## Products
* 2-oxo-2H-pyran-4,6-dicarboxylate; NADPH; H+

## Pathways
* Tyrosine metabolism (map00350)
* Benzoate degradation (map00362)
* Aminobenzoate degradation (map00627)
* Metabolic pathways (map01100)
* Microbial metabolism in diverse environments (map01120)

This enzyme is 2-hydroxy-4-carboxymuconate semialdehyde hemiacetal dehydrogenase.
EC 1.1.1.312
Class: Oxidoreductases > Acting on the CH-OH group of donors > With NAD+ or NADP+ as acceptor
Systematic name: 4-carboxy-2-hydroxymuconate semialdehyde hemiacetal:NADP+ 2-oxidoreductase
Also called: 2-hydroxy-4-carboxymuconate 6-semialdehyde dehydrogenase; 4-carboxy-2-hydroxy-cis,cis-muconate-6-semialdehyde:NADP+ oxidoreductase; alpha-hydroxy-gamma-carboxymuconic epsilon-semialdehyde dehydrogenase; 4-carboxy-2-hydroxymuconate-6-semialdehyde dehydrogenase; LigC; ProD

## Comment
* The enzyme does not act on unsubstituted aliphatic or aromatic aldehydes or glucose; NAD+ can replace NADP+, but with lower affinity. The enzyme was initially believed to act on 4-carboxy-2-hydroxy-cis,cis-muconate 6-semialdehyde and produce 4-carboxy-2-hydroxy-cis,cis-muconate [1]. However, later studies showed that the substrate is the hemiacetal form [3], and the product is 2-oxo-2H-pyran-4,6-dicarboxylate [2,4].

## Orthologs
* 2-hydroxy-4-carboxymuconate semialdehyde hemiacetal dehydrogenase (ligC, K10219)

## History
* EC 1.1.1.312 created 1978 as EC 1.2.1.45, transferred 2011 to EC 1.1.1.312

## References
* Maruyama K et al. Purification and properties of alpha-hydroxy-gamma-carboxymuconic epsilon-semialdehyde dehydrogenase. J Biochem (Tokyo) 83:1125-34 (1978) PMID:26671
* Maruyama K. Isolation and identification of the reaction product of alpha-hydroxy-gamma-carboxymuconic epsilon-semialdehyde dehydrogenase. J Biochem 86:1671-7 (1979) PMID:528534
* Maruyama K. Purification and properties of 2-pyrone-4,6-dicarboxylate hydrolase. J Biochem (Tokyo) 93:557-65 (1983) PMID:6841353
* Masai E et al. Genetic and biochemical characterization of 4-carboxy-2-hydroxymuconate-6-semialdehyde dehydrogenase and its role in the protocatechuate 4,5-cleavage pathway in Sphingomonas paucimobilis SYK-6. J Bacteriol 182:6651-8 (2000) PMID:11073908
